A compound

Properties:
* Formula: C28H49NO8
* Exact mass: 527.3458
* Mol weight: 527.69
* Sequence: 0 Mtk  1 Mte  2 Man  3 Mte  4 Mtk  5 Mtn  6 Mtn
* Type: PK
* Organism: Streptomyces venezuelae

The compound described above: Dihydropicromycin
KEGG compound C15755

Cross-references:
* CAS: 27656-56-0
* PubChem: 47205081
* ChEBI: 80083
* KNApSAcK: C00018097
* J-GLOBAL: J2.668.259B
